MNXR159430: 2-lysophosphatidylethanolamine O-acyl transferase (18:0/16:1(9Z))

Reaction: Phosphatidylethanolamine(18:0/16:1(9Z)) (MNXM1093868) + CoA (MNXM727276) = (9Z)-hexadecenoyl-CoA (MNXM1364251) + 1-octadecanoyl-sn-glycero-3-phosphoethanolamine (MNXM722840)
Not balanced or not checked.
Compounds:
- Phosphatidylethanolamine(18:0/16:1(9Z)) (MNXM1093868; biggM:pe1801619Z)
- CoA (MNXM727276; chebi:57287), C21H32N7O16P3S, charge -4, SMILES CC(C)(COP(=O)([O-])OP(=O)([O-])OC[C@H]1O[C@@H](N2C=NC3=C2N=CN=C3N)[C@H](O)[C@@H]1OP(=O)([O-])[O-])[C@@H](O)C(=O)NCCC(=O)NCCS
- (9Z)-hexadecenoyl-CoA (MNXM1364251; chebi:61540), C37H60N7O17P3S, charge -4, SMILES CCCCCC/C=C\CCCCCCCC(=O)SCCNC(=O)CCNC(=O)[C@H](O)C(C)(C)COP(=O)([O-])OP(=O)([O-])OC[C@H]1O[C@@H](N2C=NC3=C2N=CN=C3N)[C@H](O)[C@@H]1OP(=O)([O-])[O-]
- 1-octadecanoyl-sn-glycero-3-phosphoethanolamine (MNXM722840; chebi:75036), C23H48NO7P, charge 0, SMILES CCCCCCCCCCCCCCCCCC(=O)OC[C@@H](O)COP(=O)([O-])OCC[NH3+]

The same reaction in each source database:
- BiGG LPEAT_STC_HDE_sn2_c (2-lysophosphatidylethanolamine O-acyl transferase (18:0/16:1(9Z))): Coenzyme A + Phosphatidylethanolamine(18:0/16:1(9Z)) = Hexadecenoyl-CoA (n-C16:1CoA) + 1-Acyl-sn-glycero-3-phosphoethanolamine (n-C18:0)
